A biochemical reaction

[Equation]
Long-chain aldehyde + Acyl-carrier protein + NADP+ <=> Long-chain acyl-[acyl-carrier protein] + NADPH + H+

[Compounds]
NADPH (C00005, C21H30N7O17P3)
NADP+ (C00006, C21H29N7O17P3)
H+ (C00080, H)
Acyl-carrier protein (C00229, HSR)
Long-chain aldehyde (C00609, C3H5OR)
Long-chain acyl-[acyl-carrier protein] (C20683, C3H4OSR2)

[Substrate-product pairs]
NADPH / NADP+ (RC00001)
Acyl-carrier protein / Long-chain acyl-[acyl-carrier protein] (RC00039)
Long-chain aldehyde / Long-chain acyl-[acyl-carrier protein] (RC00184)

This reaction is long-chain-aldehyde:NADP+ oxidoreductase (acyl-[acyl-carrier protein]-forming).
KEGG reaction R09485

[Enzymes]
long-chain acyl-[acyl-carrier-protein] reductase (EC 1.2.1.80)

[Cross-references]
RHEA: 54179
